Ortholog: regulatory factor X 1/2/3
KEGG ortholog K09173
Symbol: RFX1_2_3

Pathways
  Cell cycle - yeast (map04111)

Functional classification
  KEGG Orthology (KO) > Brite Hierarchies > Protein families: genetic information processing > Transcription factors
  Transcription factors > Eukaryotic type > Other basic domains > RF-X

Genes in model organisms
  Homo sapiens (human): RFX1, RFX2, RFX3
  Mus musculus (house mouse): Rfx1, Rfx2, Rfx3
  Drosophila melanogaster (fruit fly): Rfx
  Caenorhabditis elegans (nematode): daf-19
  Saccharomyces cerevisiae (budding yeast): RFX1
  Rattus norvegicus (rat): Rfx1, Rfx2, Rfx3
  Danio rerio (zebrafish): rfx1a, rfx2, rfx1b, rfx3
  Schizosaccharomyces pombe (fission yeast): sak1

References
  Reith W et al. RFX1, a transactivator of hepatitis B virus enhancer I, belongs to a novel family of homodimeric and heterodimeric DNA-binding proteins. Mol Cell Biol 14:1230-44 (1994) PMID:8289803
  Zaim J et al. Identification of new genes regulated by the Crt1 transcription factor, an effector of the DNA damage checkpoint pathway in Saccharomyces cerevisiae. J Biol Chem 280:28-37 (2005) doi:10.1074/jbc.M404669200
  Huang M et al. The DNA replication and damage checkpoint pathways induce transcription by inhibition of the Crt1 repressor. Cell 94:595-605 (1998) PMID:9741624
